varienordienoid biosynthetic gene cluster (FunBGCs FBGC00186)

Organism: Didymosphaeria variabile 17020
Core enzymes: chimeric TS

Genes, in cluster order
- vndD (UXN86878.1): terpene synthase VndD
- vndE (UXN86879.1): cytochrome P450 monooxygenase VndE

References: PMID 36101897, doi:10.1016/j.synbio.2022.08.002